MTSS1
Type: protein
Organism: Homo sapiens
Identifier: O43312
Protein name: Protein MTSS 1

Curated causal relations that act on it:
- TBX5 (T-box transcription factor TBX5) increases the expression of MTSS1 by transcriptional regulation (indirect).
  Evidence (PMID 20802524; Homo sapiens): TBX5 suppressed tumor cell proliferation and metastasis through the upregulation of cyclin-dependent kinase inhibitor 2A, metastasis suppressor 1 and downregulation of synuclein gamma and metastasis-associated protein 1 family member 2.
- CSNK1D (Casein kinase I isoform delta) destabilizes MTSS1 by phosphorylation at Ser322 (SSVSSHDsGFISQDA).
  Evidence (PMID 24318128; Homo sapiens, HeLa cell): Mechanistically, we defined that Casein Kinase Iδ (CKIδ) phosphorylates Ser322 to trigger MTSS1's interaction with β-TRCP for subsequent ubiquitination and degradation.
- SCF-betaTRCP (complex: SKP1, CUL1, BTRC) destabilizes MTSS1 by ubiquitination.
  Evidence (PMID 24318128; Homo sapiens, HeLa cell): Mechanistically, we defined that Casein Kinase Iδ (CKIδ) phosphorylates Ser322 to trigger MTSS1's interaction with β-TRCP for subsequent ubiquitination and degradation.